A biochemical reaction

## Equation
(1S,2R)-Naphthalene 1,2-oxide + Glutathione <=> (1R)-Glutathionyl-(2R)-hydroxy-1,2-dihydronaphthalene

## Compounds
- Glutathione (C00051, C10H17N3O6S)
- (1S,2R)-Naphthalene 1,2-oxide (C14787, C10H8O)
- (1R)-Glutathionyl-(2R)-hydroxy-1,2-dihydronaphthalene (C14793, C20H25N3O7S)

## Substrate-product pairs
- Glutathione / (1R)-Glutathionyl-(2R)-hydroxy-1,2-dihydronaphthalene (RC01704)
- (1S,2R)-Naphthalene 1,2-oxide / (1R)-Glutathionyl-(2R)-hydroxy-1,2-dihydronaphthalene (RC01759)

## Pathways
- Metabolism of xenobiotics by cytochrome P450 (map00980)

This reaction is (1R)-glutathionyl-(2R)-hydroxy-1,2-dihydronaphthalene glutathione-lyase (epoxide-forming).
KEGG reaction R07003

## Enzymes
- glutathione transferase (EC 2.5.1.18)

## Orthologs
- glutathione S-transferase (GST, gst, K00799): human GSTO2, GSTA5, GSTT4, GSTA1, GSTA2, GSTA3, GSTA4, GSTM1, GSTM2, GSTM3, GSTM4, GSTM5, GSTP1, GSTT1, GSTT2, MGST1, MGST2, MGST3, GSTT2B, GSTO1; budding yeast GTT1, URE2; Arabidopsis GSTF7, GSTF6, GSTF5, GSTF4, GSTU18, ERD9, GSTU24, GSTU25, GSTU26, GSTU13, GSTU14, GSTF14, GSTU28, GSTU15, GSTU16, AT1G65820, GSTU12, GSTU11, GSTU10, GSTU23, GSTU22, GSTU21, GSTU20, GSTU19, GSTF3, GSTU7, GSTU6, GSTU5, GSTU4, GSTU3, GSTU2, GSTU1, GSTF9, GSTF10, GSTF8, GSTF11, GSTU8, GSTU27, GSTL2, ATGSTF13, GSTF2, GSTL1, GSTL3, GSTF12, GSTT1, GSTT3, GSTT2, GSTU9; E. coli gstB, gstA, yfcF
- prostaglandin-H2 D-isomerase / glutathione transferase (HPGDS, K04097): human HPGDS
- glutathione S-transferase kappa 1 (GSTK1, K13299): human GSTK1
- glutathione S-transferase P (GSTP, K23790): human GSTP1

## Comment
- glutathione S-transferase
